pirinixic acid
organism not stated, Comparative Toxicogenomics Database, MeSH C006253

Pirinixic acid binds to protein:
- PPARA (PMID 10342807)

Pirinixic acid results in increased activity of:
- PPARA (PMID 10951269)

Pirinixic acid results in increased activity of protein:
- PPARA (PMID 10933891)

Interactions in context:
- PPARA protein promotes the reaction [pirinixic acid results in increased expression of CYP1A1 mRNA] (PMID 15521013)
- [pirinixic acid binds to and results in increased activity of PPARA protein] inhibits the reaction [IL1B protein results in decreased transport of Cholesterol] (PMID 12595494)
- pirinixic acid inhibits the reaction [1,4-bis(2-(3,5-dichloropyridyloxy))benzene promotes the reaction [NR1I3 protein binds to MED1 protein]] (PMID 17962186)
- pirinixic acid inhibits the reaction [NR1I3 protein binds to MED1 protein] (PMID 17962186)
- pirinixic acid inhibits the reaction [NR1I3 protein binds to NCOA2 protein] (PMID 17962186)
- pirinixic acid binds to and affects the activity of PPARA protein (PMID 11409902)
- pirinixic acid binds to and results in increased activity of PPARA protein (PMID 10393202, 10529360, 11341955)
- Resveratrol inhibits the reaction [pirinixic acid binds to PPARA protein] (PMID 24796862)
